holomycin biosynthesis

12 reactions in ModelSEED biochemistry, ordered through shared intermediates.

1. unnamed reaction (rxn45219): ATP + L-Cysteine + ACP <=> PPi + AMP
2. unnamed reaction (rxn48288): Acceptor + CPD-12087 <=> Donor-H2 + 2-Amino-3-sulfanylprop-2-enoate-HlmE
3. unnamed reaction (rxn42521): ATP + L-Cysteine + Acceptor + 2-Amino-3-sulfanylprop-2-enoate-HlmE <=> PPi + AMP + H+ + Donor-H2 + Cys-Cys-HlmE
4. unnamed reaction (rxn46810): Cys-Cys-HlmE <=> H+ + 4N-2mthio-5oxo-3Spyrrolidine-2-COOH-HlmE
5. unnamed reaction (rxn40987): H2O + 4N-2mthio-5oxo-3Spyrrolidine-2-COOH-HlmE <=> H+ + ACP + 4-amino-2-(methanethioyl)-5-oxo-3-sulfanylpyrrolidine-2-carboxylate
6. unnamed reaction (rxn43731): 4-amino-2-(methanethioyl)-5-oxo-3-sulfanylpyrrolidine-2-carboxylate => CO2 + (5E)-3-amino-4-sulfanyl-5-(sulfanylmethylidene)pyrrolidin-2-one
7. unnamed reaction (rxn46628): Acceptor + (5E)-3-amino-4-sulfanyl-5-(sulfanylmethylidene)pyrrolidin-2-one <=> H+ + Donor-H2 + (5E)-3-imino-4-sulfanyl-5-(sulfanylmethylidene)pyrrolidin-2-one
8. unnamed reaction (rxn45457): (5E)-3-imino-4-sulfanyl-5-(sulfanylmethylidene)pyrrolidin-2-one <=> H+ + dithioholothin
9. unnamed reaction (rxn43881): Acetyl-CoA + dithioholothin => CoA + dithioholomycin
10. unnamed reaction (rxn46326): O2 + H+ + dithioholomycin => H2O2 + 6-acetamido-1,2-dithiolo[4,3-b]pyrrol-5(4H)-one. EC 1.8.3.M1
11. unnamed reaction (rxn45659): Acetyl-CoA + 6-amino-4H-[1,2]dithiolo[4,3-b]pyrrol-5-one => CoA + 6-acetamido-1,2-dithiolo[4,3-b]pyrrol-5(4H)-one
12. unnamed reaction (rxn47920): O2 + H+ + dithioholothin => H2O2 + 6-amino-4H-[1,2]dithiolo[4,3-b]pyrrol-5-one

Classes: Antibiotic Biosynthesis; Secondary Metabolite Biosynthesis